A glycan

Properties:
Mass: 1317.3
Composition: (Gal)1 (GalNAc)2 (LFuc)5

Name of this glycan: (Gal)1 (GalNAc)2 (LFuc)5
KEGG glycan G12117

Cross-references:
CCSD
GlyTouCan: G82189TR
JCGGDB: JCGG-STR015843
